SBML model, repository sybila/biodivine-boolean-models: Lymphopoiesis Regulatory Network

Publication: PMID 26408858

Due to the large number of diseases associated to a malfunction of the hematopoietic system, there is an interest in knowing the molecular mechanisms controlling the differentiation of blood cell lineages. However, the structure and dynamical properties of the underlying regulatory network controlling this process is not well understood. This manuscript presents a regulatory network of 81 nodes, representing several types of molecules that regulate each other during the process of lymphopoiesis. The regulatory interactions were inferred mostly from published experimental data. However, 15 out of 159 regulatory interactions are predictions arising from the present study. The network is modelled as a continuous dynamical system, in the form of a set of differential equations. The dynamical behaviour of the model describes the differentiation process from the common lymphocyte precursor (CLP) to several mature B and T cell types; namely, plasma cell (PC), cytotoxic T lymphocyte (CTL), T helper 1 (Th1), Th2, Th17, and T regulatory (Treg) cells. The model qualitatively recapitulates key cellular differentiation events, being able to represent the directional and branched nature of lymphopoiesis, going from a multipotent progenitor to fully differentiated cell types.

Compartments: extracellular; cytosol

Species
- B9 [extracellular]: symbol S_2; fixed. Vitamin B9/ Folate/ Folic Acid
- IL7 [extracellular]: symbol S_22; fixed. Interleukin-7 Gene Name: IL7 Uniprot ID: P13232
- TCR [extracellular]: symbol S_23; fixed. Tyrosine-protein kinase Lck Gene Name: LCK Uniprot ID: P06239
- Flt3L [extracellular]: symbol S_27; fixed. Fms-related tyrosine kinase 3 ligand Gene Name: FLT3LG Uniprot ID: P49771
- IL2 [extracellular]: symbol S_29; fixed. Interleukin-2 Gene Name: IL2 P60568
- IL18 [extracellular]: symbol S_32; fixed. Interleukin-18 Gene Name: IL18 Uniprot ID: Q14116
- IL27 [extracellular]: symbol S_34; fixed. Interleukin-27 subunit alpha Gene Name: IL27 Uniprot ID: Q8NEV9
- IL12 [extracellular]: symbol S_35; fixed. Interleukin-12 subunit beta Gene Name: IL12B Uniprot ID: P29460
- Hoxa9 [extracellular]: symbol S_44; fixed. Homeobox protein Hox-A9 Gene Name: HOXA9 Uniprot ID: P31269
- IFNb [extracellular]: symbol S_52; fixed. Interferon beta Gene Name: IFNB1 Uniprot ID: P01574
- BCR [extracellular]: symbol S_60; fixed. B-cell Receptor Gene Name: BCAP31 Uniprot ID: P51572
- Dll1 [extracellular]: symbol S_61; fixed. Delta-like protein 1 Gene Name: DLL1 Uniprot ID: O00548
- IL21 [extracellular]: symbol S_64; fixed. Interleukin-21 Gene Name: IL21 Uniprot ID: Q9HBE4
- IL23 [extracellular]: symbol S_75; fixed. Interleukin-23 subunit alpha Gene Name: IL23A Uniprot ID: Q9NPF7
- IFNg [cytosol]: symbol S_1; initial 0; levels 0-1. Interferon gamma Gene Name: IFNG Uniprot ID: P01579
- PU1 [cytosol]: symbol S_3; initial 0; levels 0-1. Transcription factor PU.1 Gene Name: SPI1 Uniprot ID: P17947
- TGFb [cytosol]: symbol S_4; initial 0; levels 0-1. Transforming growth factor beta-1 Gene Name: TGFB1 Uniprot ID: P01137
- IL21R [cytosol]: symbol S_5; initial 0; levels 0-1. Interleukin-21 receptor Gene Name: IL21R Uniprot ID: Q9HBE5
- Bcl11b [cytosol]: symbol S_6; initial 0; levels 0-1. Protein: B-cell lymphoma/leukemia 11B Uniprot ID: Q9C0K0 Gene Name: BCL11B
- Foxp3 [cytosol]: symbol S_7; initial 0; levels 0-1. Forkhead box protein P3 Gene Name: FOXP3 Uniprot ID: Q9BZS1
- Ebf1 [cytosol]: symbol S_8; initial 0; levels 0-1. Zinc finger protein 423 Gene Name: ZNF423 Uniprot ID: Q2M1K9
- NFkB [cytosol]: symbol S_9; initial 0; levels 0-1. Nuclear factor of kappa light polypeptide gene enhancer in B-cells 1 [Homo sapiens (human)] UniProt ID: P19838 Gene Name: NFKB1
- IL7R [cytosol]: symbol S_10; initial 0; levels 0-1. Interleukin-7 receptor subunit alpha Gene Name: IL7R Uniprot ID: P16871
- IL10R [cytosol]: symbol S_11; initial 0; levels 0-1. Interleukin-10 receptor subunit alpha Gene Name: IL10RA Uniprot ID: Q13651
- STAT3 [cytosol]: symbol S_12; initial 0; levels 0-1. Signal transducer and activator of transcription 3 Gene Name: STAT3 Uniprot ID: P40763
- GATA3 [cytosol]: symbol S_13; initial 0; levels 0-1. Trans-acting T-cell-specific transcription factor GATA-3 Gene Name: GATA3 Uniprot ID: P23771
- IFNgR [cytosol]: symbol S_14; initial 0; levels 0-1. Interferon gamma receptor 2 Gene Name: IFNGR2 Uniprot ID: P38484
- AKT [cytosol]: symbol S_15; initial 0; levels 0-1. RAC-alpha serine/threonine-protein kinase Uniprot ID: P31749 Gene Name: AKT1
- HEB [cytosol]: symbol S_16; initial 0; levels 0-1. Transcription factor 12 Gene Name: TCF12 Uniprot ID: Q99081
- Helios [cytosol]: symbol S_17; initial 0; levels 0-1. Zinc finger protein Helios Gene Name: IKZF2 Uniprot ID: Q9UKS7
- Gfi1 [cytosol]: symbol S_18; initial 0; levels 0-1. Zinc finger protein Gfi-1 Gene Name: GFI1 Uniprot ID: Q99684
- Flt3 [cytosol]: symbol S_19; initial 0; levels 0-1. Receptor-type tyrosine-protein kinase FLT3 Gene Name: FLT3 Uniprot ID: P36888
- STAT1 [cytosol]: symbol S_20; initial 0; levels 0-1. Signal transducer and activator of transcription 1-alpha/beta Gene Name: STAT1 Uniprot ID: P42224
- SOCS1 [cytosol]: symbol S_21; initial 0; levels 0-1. Suppressor of cytokine signaling 1 Gene Name: SOCS1 Uniprot ID: O15524
- IL6R [cytosol]: symbol S_24; initial 0; levels 0-1. Interleukin-6 receptor subunit alpha Gene Name: IL6R Uniprot ID: P08887
- TNFa [cytosol]: symbol S_25; initial 0; levels 0-1. Tumor necrosis factor Gene Name: TNF Uniprot ID: P01375
- NFAT [cytosol]: symbol S_26; initial 0; levels 0-1. Uniprot ID: Q95644, Q13469, Q12968, Q14934 Nuclear factor of activated T-cells calcineurin-dependent 1-4
- IFNbR [cytosol]: symbol S_28; initial 0; levels 0-1. Interferon beta Receptor
- Bach2 [cytosol]: symbol S_30; initial 0; levels 0-1. Protein: Transcription regulator protein BACH2 Uniprot ID: Q9BYV9 Gene Name: BACH2
- IL18R [cytosol]: symbol S_31; initial 0; levels 0-1. Interleukin-18 receptor 1 Gene Name: IL18R1 Uniprot ID: Q13478
- Ikaros [cytosol]: symbol S_33; initial 0; levels 0-1. DNA-binding protein Ikaros Gene Name: IKZF1 Uniprot ID: Q13422
- Runx3 [cytosol]: symbol S_36; initial 0; levels 0-1. Cellular tumor antigen p53 Gene Name: TP53 Uniprot ID: P04637
- IL12R [cytosol]: symbol S_37; initial 0; levels 0-1. Interleukin-12 receptor subunit beta-2 Gene Name: IL12RB2 Uniprot ID: Q99665
- CD8 [cytosol]: symbol S_38; initial 0; levels 0-1. T-cell surface glycoprotein CD8 alpha chain Gene Name: CD8 Uniprot ID: P01732
- JAK3 [cytosol]: symbol S_39; initial 0; levels 0-1. Tyrosine-protein kinase JAK3 Gene Name: JAK3 Uniprot ID: P52333
- IL4R [cytosol]: symbol S_40; initial 0; levels 0-1. Interleukin-4 receptor subunit alpha Gene Name: IL4R Uniprot ID: P24394
- Bcl6 [cytosol]: symbol S_41; initial 0; levels 0-1. B-cell lymphoma 6 protein Uniprot ID: P41182 Gene Name: BCL6
- IL27R [cytosol]: symbol S_42; initial 0; levels 0-1. Interleukin-27 receptor subunit alpha Gene Name: IL27RA Uniprot ID: Q6UWB1
- IL2R [cytosol]: symbol S_43; initial 0; levels 0-1. Interleukin-2 receptor subunit alpha Gene Name: IL2RA Uniprot ID: P01589
- IL17 [cytosol]: symbol S_45; initial 0; levels 0-1. Interleukin-17A Gene Name: IL17A Uniprot ID: Q16552
- Bcl2 [cytosol]: symbol S_46; initial 0; levels 0-1. Apoptosis regulator Uniprot ID: P10415 Gene Name: BCL2
- Blimp1 [cytosol]: symbol S_47; initial 0; levels 0-1. PR domain zinc finger protein 1 Uniprot ID: O75626 Gene Name: PRDM1
- Runx1 [cytosol]: symbol S_48; initial 0; levels 0-1. Runt-related transcription factor 1 Gene Name: RUNX1 Uniprot ID: Q01196
- ThPOK [cytosol]: symbol S_49; initial 0; levels 0-1. Zinc finger and BTB domain-containing protein 7B Gene Name: ZBTB7B Uniprot ID: O15156
- EOMES [cytosol]: symbol S_50; initial 0; levels 0-1. Eomesodermin homolog Gene Name: EOMES Uniprot ID: O95936
- FR4 [cytosol]: symbol S_51; initial 0; levels 0-1. Immunoglobulin kappa variable 3-20 Gene Name: IGKV3-20 Uniprot ID: P01619
- TGFbR [cytosol]: symbol S_53; initial 0; levels 0-1. TGF-beta receptor type-1 Gene Name: TGFBR1 Uniprot ID: P36897
- IL4 [cytosol]: symbol S_54; initial 0; levels 0-1. Interleukin-4 Gene Name: IL4 Uniprot ID: P05112
- IRAK [cytosol]: symbol S_55; initial 0; levels 0-1. Interleukin-1 receptor-associated kinase 1 Gene Name: IRAK1 Uniprot ID: P51617
- SMAD3 [cytosol]: symbol S_56; initial 0; levels 0-1. Mothers against decapentaplegic homolog 3 Gene Name: SMAD3 Uniprot ID: P84022
- TCF1 [cytosol]: symbol S_57; initial 0; levels 0-1. Transcription factor 7 Gene Name: TCF7 Uniprot ID: P36402
- Pax5 [cytosol]: symbol S_58; initial 0; levels 0-1. Paired box protein Pax-5 Gene Name: PAX5 Uniprot ID: Q02548
- SMAD2 [cytosol]: symbol S_59; initial 0; levels 0-1. Mothers against decapentaplegic homolog 2 Gene Name: SMAD2 Uniprot ID: Q15796
- STAT6 [cytosol]: symbol S_62; initial 0; levels 0-1. Signal transducer and activator of transcription 6 Gene Name: STAT6 Uniprot ID: P42226
- TNFR2 [cytosol]: symbol S_63; initial 0; levels 0-1. Tumor necrosis factor receptor superfamily member 1B Gene Name: TNFRSF1B Uniprot ID: P20333
- ERK [cytosol]: symbol S_65; initial 0; levels 0-1. Mitogen-activated protein kinase 1 Gene Name: MAPK1 Uniprot ID: P28482
- Prf1 [cytosol]: symbol S_66; initial 0; levels 0-1. Perforin-1 Gene Name: PRF1 Uniprot ID: P14222
- Notch1 [cytosol]: symbol S_67; initial 0; levels 0-1. Neurogenic locus notch homolog protein 1 Gene Name: Notch1 Uniprot ID: P46531
- Tbet [cytosol]: symbol S_68; initial 0; levels 0-1. T-box transcription factor TBX21 Gene Name: TBX21 Uniprot ID: Q9UL17
- IL10 [cytosol]: symbol S_69; initial 0; levels 0-1. Interleukin-10 Gene Name: IL10 Uniprot ID: P22301
- Irf4 [cytosol]: symbol S_70; initial 0; levels 0-1. Interferon regulatory factor 4 Gene Name: IRF4 Uniprot ID: Q15306
- STAT5 [cytosol]: symbol S_71; initial 0; levels 0-1. Signal transducer and activator of transcription 5A Gene Name: STAT5A Uniprot ID: P42229
- IL23R [cytosol]: symbol S_72; initial 0; levels 0-1. Interleukin-23 receptor Gene Name: IL23R Uniprot ID: Q5VWK5
- CD4 [cytosol]: symbol S_73; initial 0; levels 0-1. T-cell surface glycoprotein CD4 Gene Name: CD4 Uniprot ID: P01730
- JAK1 [cytosol]: symbol S_74; initial 0; levels 0-1. Tyrosine-protein kinase JAK1 Gene Name: JAK1 Uniprot ID: P23458
- Gzmb [cytosol]: symbol S_76; initial 0; levels 0-1. Granzyme B Gene Name: GZMB Uniprot ID: P10144
- RORgt [cytosol]: symbol S_77; initial 0; levels 0-1. Nuclear receptor ROR-gamma Gene Name: RORC Uniprot ID: P51449
- STAT4 [cytosol]: symbol S_78; initial 0; levels 0-1. Signal transducer and activator of transcription 4 Gene Name: STAT4 Uniprot ID: Q14765
- IL6 [cytosol]: symbol S_79; initial 0; levels 0-1. Interleukin-6 Gene Name: IL6 Uniprot ID: P05231
- CD19 [cytosol]: symbol S_80; initial 0; levels 0-1. B-lymphocyte antigen CD19 Uniprot ID: P15391 Gene Name: CD19
- XBP1 [cytosol]: symbol S_81; initial 0; levels 0-1. X-box-binding protein 1 Gene Name: XBP1 Uniprot ID: P17861

Logical rules
- IFNg [cytosol]: level 1 if S_50 = 1 and not (S_12 = 1) or S_78 = 1 and not (S_12 = 1) or S_68 = 1 and not (S_12 = 1) or S_55 = 1 and not (S_12 = 1); otherwise 0
   inputs: IRAK [cytosol] (activates), STAT4 [cytosol] (activates), STAT3 [cytosol] (activates), EOMES [cytosol] (activates), Tbet [cytosol] (activates)
   EOMES, IRAK, STAT4 and Tbet activate IFNg unless STAT3.
- PU1 [cytosol]: level 1 if S_70 = 1; otherwise 0
   inputs: Irf4 [cytosol] (activates), Gfi1 [cytosol] (inhibits), Ikaros [cytosol] (inhibits)
   Irf4 activates PU1. Gfi1 or Ikaros inhibit PU1.
- TGFb [cytosol]: level 1 if S_7 = 1; otherwise 0
   inputs: Foxp3 [cytosol] (activates)
   Foxp3 activates TGFb.
- IL21R [cytosol]: level 1 if S_64 = 1; otherwise 0
   inputs: IL21 [extracellular] (activates)
   IL21 activates IL21R.
- Bcl11b [cytosol]: level 1 if S_67 = 1 and S_57 = 1; otherwise 0
   inputs: Notch1 [cytosol] (activates), TCF1 [cytosol] (activates)
   Notch1 and TCF1 activate Bcl11b.
- Foxp3 [cytosol]: level 1 if S_7 = 1 and not (S_13 = 1) and not (S_77 = 1) and not (S_12 = 1) and not (S_68 = 1) or S_59 = 1 and not (S_13 = 1) and not (S_77 = 1) and not (S_12 = 1) and not (S_68 = 1) or S_56 = 1 and not (S_13 = 1) and not (S_77 = 1) and not (S_12 = 1) and not (S_68 = 1); otherwise 0
   inputs: GATA3 [cytosol] (activates), RORgt [cytosol] (activates), SMAD3 [cytosol] (activates), Foxp3 [cytosol] (activates), SMAD2 [cytosol] (activates), STAT3 [cytosol] (activates), Tbet [cytosol] (activates)
   Foxp3, SMAD2 or SMAD3 activate Foxp3 unless GATA3, RORgt, STAT3 and Tbet are active.
- Ebf1 [cytosol]: level 1 if S_48 = 1 and not (S_36 = 1); otherwise 0
   inputs: Runx3 [cytosol] (activates), Runx1 [cytosol] (activates)
   Runx1 active Ebf1 unless Runx3 is active.
- NFkB [cytosol]: level 1 if S_60 = 1; otherwise 0
   inputs: BCR [extracellular] (activates)
   BCR activates NFkB.
- IL7R [cytosol]: level 1 if S_22 = 1 and not (S_23 = 1); otherwise 0
   inputs: IL7 [extracellular] (activates), TCR [extracellular] (activates)
   IL7 activates IL7R unless TCR is active.
- IL10R [cytosol]: level 1 if S_69 = 1; otherwise 0
   inputs: IL10 [cytosol] (activates)
   IL10 activates IL10R.
- STAT3 [cytosol]: level 1 if S_5 = 1 or S_72 = 1 or S_39 = 1 or S_11 = 1; otherwise 0
   inputs: JAK3 [cytosol] (activates), IL10R [cytosol] (activates), IL23R [cytosol] (activates), IL21R [cytosol] (activates)
   IL10R, IL21R, IL23R or JAK3 activate STAT3.
- GATA3 [cytosol]: level 1 if S_57 = 1 and not (S_16 = 1) and not (S_77 = 1) and not (S_7 = 1) and not (S_48 = 1) and not (S_68 = 1) or S_13 = 1 and not (S_16 = 1) and not (S_77 = 1) and not (S_7 = 1) and not (S_48 = 1) and not (S_68 = 1) or S_62 = 1 and not (S_16 = 1) and not (S_77 = 1) and not (S_7 = 1) and not (S_48 = 1) and not (S_68 = 1); otherwise 0
   inputs: GATA3 [cytosol] (activates), HEB [cytosol] (activates), RORgt [cytosol] (activates), STAT6 [cytosol] (activates), TCF1 [cytosol] (activates), Foxp3 [cytosol] (activates), Runx1 [cytosol] (activates), Tbet [cytosol] (activates)
   GATA3, STAT6 and TCF1 activate GATA3, unless Foxp3, HEB, RORgt, Runx1 and Tbet are active.
- IFNgR [cytosol]: level 1 if S_1 = 1; otherwise 0
   inputs: IFNg [cytosol] (activates)
   IFNg activates IFNgR.
- AKT [cytosol]: level 1 if S_63 = 1; otherwise 0
   inputs: TNFR2 [cytosol] (activates)
   AKT is activated by TNFR2.
- HEB [cytosol]: level 1 if S_67 = 1; otherwise 0
   inputs: Notch1 [cytosol] (activates)
   Notch1 activates HEB.
- Helios [cytosol]: level 1 if S_9 = 1; otherwise 0
   inputs: NFkB [cytosol] (activates)
   NFkB activates Helios.
- Gfi1 [cytosol]: level 1 if S_33 = 1; otherwise 0
   inputs: Ikaros [cytosol] (activates)
   Ikaros activates Gfi1.
- Flt3 [cytosol]: level 1 if S_27 = 1 and not (S_58 = 1) or S_44 = 1 and not (S_58 = 1); otherwise 0
   inputs: Hoxa9 [extracellular] (activates), Pax5 [cytosol] (activates), Flt3L [extracellular] (activates)
   Flt3L or Hoxa9 activate Flt3 unless Pax5 is active.
- STAT1 [cytosol]: level 1 if S_74 = 1 or S_42 = 1 or S_28 = 1; otherwise 0
   inputs: JAK1 [cytosol] (activates), IL27R [cytosol] (activates), IFNbR [cytosol] (activates)
   IFNbR, IL27R or JAK1 activate STAT1.
- SOCS1 [cytosol]: level 1 if S_68 = 1 or S_20 = 1; otherwise 0
   inputs: STAT1 [cytosol] (activates), Tbet [cytosol] (activates)
   STAT1 or Tbet activate SOCS1.
- IL6R [cytosol]: level 1 if S_79 = 1; otherwise 0
   inputs: IL6 [cytosol] (activates)
   IL6 activates IL6R.
- TNFa [cytosol]: level 1 if S_77 = 1; otherwise 0
   inputs: RORgt [cytosol] (activates)
   RORgt activates TNFa.
- NFAT [cytosol]: level 1 if S_23 = 1; otherwise 0
   inputs: TCR [extracellular] (activates)
   TCR activates NFAT.
- IFNbR [cytosol]: level 1 if S_52 = 1; otherwise 0
   inputs: IFNb [extracellular] (activates)
   IFNb activates IFNbR.
- Bach2 [cytosol]: level 1 if S_41 = 1 or S_58 = 1; otherwise 0
   inputs: Pax5 [cytosol] (activates), Bcl6 [cytosol] (activates)
   Bcl6 or Pax5 activates Bach2.
- IL18R [cytosol]: level 1 if S_32 = 1 and not (S_62 = 1); otherwise 0
   inputs: STAT6 [cytosol] (activates), IL18 [extracellular] (activates)
   IL18 activates IL18R unless STAT6 is active.
- Ikaros [cytosol]: level 1 if S_3 = 1; otherwise 0
   inputs: PU1 [cytosol] (activates)
   PU1 activates Ikaros.
- Runx3 [cytosol]: level 1 if S_38 = 1 and not (S_49 = 1) and not (S_71 = 1) and not (S_73 = 1) or S_71 = 1 and S_38 = 1; otherwise 0
   inputs: ThPOK [cytosol] (activates), STAT5 [cytosol] (activates), CD4 [cytosol] (activates), CD8 [cytosol] (activates)
   CD8 activates Runx3, unless CD4, STAT5 and ThPOK are active. STAT5 and CD8 activate Runx3.
- IL12R [cytosol]: level 1 if S_35 = 1 and not (S_62 = 1); otherwise 0
   inputs: IL12 [extracellular] (activates), STAT6 [cytosol] (activates)
   IL12 activates IL12R unless STAT6 is active.
- CD8 [cytosol]: level 1 if S_38 = 1 and not (S_49 = 1) and not (S_8 = 1) and not (S_23 = 1) or S_36 = 1 and not (S_49 = 1) and not (S_8 = 1) and not (S_23 = 1) or S_67 = 1 and not (S_49 = 1) and not (S_8 = 1) and not (S_23 = 1); otherwise 0
   inputs: ThPOK [cytosol] (activates), Notch1 [cytosol] (activates), Ebf1 [cytosol] (activates), Runx3 [cytosol] (activates), TCR [extracellular] (activates), CD8 [cytosol] (activates)
   CD8, Notch1 or Runx3 active CD8 unless Ebf1, TCR and ThPOK are active.
- JAK3 [cytosol]: level 1 if S_10 = 1 and not (S_67 = 1) or S_24 = 1 and not (S_67 = 1); otherwise 0
   inputs: Notch1 [cytosol] (activates), IL6R [cytosol] (activates), IL7R [cytosol] (activates)
   IL6R or IL7R activate JAK3, unless Notch1 is active.
- IL4R [cytosol]: level 1 if S_54 = 1 and not (S_21 = 1); otherwise 0
   inputs: IL4 [cytosol] (activates), SOCS1 [cytosol] (activates)
   IL4 activates IL4R unless SOCS1 is active.
- Bcl6 [cytosol]: level 1 if S_5 = 1 and S_8 = 1 and not (S_47 = 1) and not (S_70 = 1); otherwise 0
   inputs: Ebf1 [cytosol] (activates), Blimp1 [cytosol] (activates), Irf4 [cytosol] (activates), IL21R [cytosol] (activates)
   IL21R and Ebf1 activate Bcl5 unless Blimp1 and Irf4 are active.
- IL27R [cytosol]: level 1 if S_34 = 1; otherwise 0
   inputs: IL27 [extracellular] (activates)
   IL27 activates IL27R.
- IL2R [cytosol]: level 1 if S_29 = 1; otherwise 0
   inputs: IL2 [extracellular] (activates)
   IL2 activates IL2R.
- IL17 [cytosol]: level 1 if S_77 = 1; otherwise 0
   inputs: RORgt [cytosol] (activates)
   RORgt activates IL17.
- Bcl2 [cytosol]: level 1 if S_71 = 1 or S_51 = 1; otherwise 0
   inputs: FR4 [cytosol] (activates), STAT5 [cytosol] (activates)
   FR4 or STAT5 activate Bcl2.
- Blimp1 [cytosol]: level 1 if S_70 = 1 and not (S_58 = 1) and not (S_30 = 1) and not (S_41 = 1); otherwise 0
   inputs: Pax5 [cytosol] (activates), Bach2 [cytosol] (activates), Irf4 [cytosol] (activates), Bcl6 [cytosol] (activates)
   Blimp1 is activated by Irf4 unless Bach2, Bcl6 and Pax5 are active.
- Runx1 [cytosol]: level 1 if S_48 = 1 and not (S_67 = 1) and not (S_49 = 1) and not (S_36 = 1) and not (S_23 = 1); otherwise 0
   inputs: Notch1 [cytosol] (activates), ThPOK [cytosol] (activates), Runx3 [cytosol] (activates), Runx1 [cytosol] (activates), TCR [extracellular] (activates)
   Runx1 activates Runx1, unless Notch1, Runx3, TCR and ThPOK are active.
- ThPOK [cytosol]: level 1 if S_49 = 1 or S_68 = 1 and not (S_36 = 1) or S_23 = 1 or S_13 = 1 or S_77 = 1 or S_7 = 1 or S_73 = 1 and not (S_38 = 1); otherwise 0
   inputs: GATA3 [cytosol] (activates), ThPOK [cytosol] (activates), RORgt [cytosol] (activates), Runx3 [cytosol] (activates), Foxp3 [cytosol] (activates), TCR [extracellular] (activates), CD4 [cytosol] (activates), CD8 [cytosol] (activates), Tbet [cytosol] (activates)
   Foxp3, GATA3, RORgt, TCR or ThPOK activate ThPOK. CD4 activates ThPOK, unless CD8 is active. Tbet activates ThPOK, unless Runx3 is active.
- EOMES [cytosol]: level 1 if S_42 = 1 and S_36 = 1 or S_68 = 1 and S_36 = 1; otherwise 0
   inputs: Runx3 [cytosol] (activates), IL27R [cytosol] (activates), Tbet [cytosol] (activates)
   IL27R or Tbet activate EOMES when Runx3 is also active.
- FR4 [cytosol]: level 1 if S_7 = 1 and S_2 = 1; otherwise 0
   inputs: Foxp3 [cytosol] (activates), B9 [extracellular] (activates)
   Foxp3 and B9 activate FR4.
- TGFbR [cytosol]: level 1 if S_4 = 1; otherwise 0
   inputs: TGFb [cytosol] (activates)
   TGFb activates TGFbR.
- IL4 [cytosol]: level 1 if S_13 = 1 and not (S_20 = 1); otherwise 0
   inputs: GATA3 [cytosol] (activates), STAT1 [cytosol] (activates)
   GATA3 activates IL4 unless STAT1 is active.
- IRAK [cytosol]: level 1 if S_31 = 1; otherwise 0
   inputs: IL18R [cytosol] (activates)
   IL18R activates IRAK.
- SMAD3 [cytosol]: level 1 if S_53 = 1 and not (S_15 = 1); otherwise 0
   inputs: TGFbR [cytosol] (activates), AKT [cytosol] (activates)
   TGFbR activates SMAD3, unless AKT is active.
- TCF1 [cytosol]: level 1 if S_67 = 1; otherwise 0
   inputs: Notch1 [cytosol] (activates)
   Notch1 activates TCF1.
- Pax5 [cytosol]: level 1 if S_71 = 1 and not (S_49 = 1) and not (S_47 = 1) and not (S_70 = 1) and S_8 = 1 or S_8 = 1 and not (S_49 = 1) and not (S_47 = 1) and not (S_70 = 1) and not (S_19 = 1); otherwise 0
   inputs: ThPOK [cytosol] (activates), Blimp1 [cytosol] (activates), Ebf1 [cytosol] (activates), STAT5 [cytosol] (activates), Irf4 [cytosol] (activates), Flt3 [cytosol] (activates)
   Ebf1 activates Pax5, unless Blimp1, Flt3, Irf4 and ThPOK are active. STAT5 along with Ebf1 activates Pax5, unless Blimp1, Irf4 and ThPOK are active.
- SMAD2 [cytosol]: level 1 if S_53 = 1; otherwise 0
   inputs: TGFbR [cytosol] (activates)
   TGFbR activates SMAD2.
- STAT6 [cytosol]: level 1 if S_40 = 1; otherwise 0
   inputs: IL4R [cytosol] (activates)
   IL4R activates STAT6.
- TNFR2 [cytosol]: level 1 if S_25 = 1; otherwise 0
   inputs: TNFa [cytosol] (activates)
   TNFa activates TNFR2.
- ERK [cytosol]: level 1 if S_60 = 1 or S_19 = 1; otherwise 0
   inputs: BCR [extracellular] (activates), Flt3 [cytosol] (activates)
   BCR or Flt3 activate ERK.
- Prf1 [cytosol]: level 1 if S_50 = 1; otherwise 0
   inputs: EOMES [cytosol] (activates)
   EOMES activates Prf1.
- Notch1 [cytosol]: level 1 if S_61 = 1; otherwise 0
   inputs: Dll1 [extracellular] (activates)
   Dll1 activates Notch1.
- Tbet [cytosol]: level 1 if S_68 = 1 and not (S_13 = 1) and not (S_77 = 1) and not (S_7 = 1) or S_20 = 1 and not (S_13 = 1) and not (S_77 = 1) and not (S_7 = 1); otherwise 0
   inputs: GATA3 [cytosol] (activates), STAT1 [cytosol] (activates), RORgt [cytosol] (activates), Foxp3 [cytosol] (activates), Tbet [cytosol] (activates)
   STAT1 or Tbet activates Tbet, unless Foxp3, GATA3 and RORgt are active.
- IL10 [cytosol]: level 1 if S_13 = 1; otherwise 0
   inputs: GATA3 [cytosol] (activates)
   GATA3 activates IL10.
- Irf4 [cytosol]: level 1 if S_9 = 1 and not (S_19 = 1) and S_8 = 1 or S_47 = 1 and not (S_19 = 1) and S_8 = 1; otherwise 0
   inputs: Ebf1 [cytosol] (activates), Blimp1 [cytosol] (activates), Flt3 [cytosol] (activates), NFkB [cytosol] (activates)
   Blimp1 or NFkB activate Irf4 along with Ebf1, unless Flt3 is active.
- STAT5 [cytosol]: level 1 if S_43 = 1 and not (S_21 = 1) or S_39 = 1 and not (S_21 = 1); otherwise 0
   inputs: IL2R [cytosol] (activates), JAK3 [cytosol] (activates), SOCS1 [cytosol] (activates)
   IL2R or JAK3 activate STAT5, unless SOCS1 is active.
- IL23R [cytosol]: level 1 if S_75 = 1; otherwise 0
   inputs: IL23 [extracellular] (activates)
   IL23 activates IL23R.
- CD4 [cytosol]: level 1 if S_67 = 1 and not (S_8 = 1) and not (S_36 = 1) or S_49 = 1 and not (S_8 = 1) and not (S_36 = 1) or S_73 = 1 and not (S_8 = 1) and not (S_36 = 1); otherwise 0
   inputs: Notch1 [cytosol] (activates), ThPOK [cytosol] (activates), Ebf1 [cytosol] (activates), Runx3 [cytosol] (activates), CD4 [cytosol] (activates)
   CD4, Notch 1 or ThPOK active CD4 unless Ebf1 and Runx3 are both active.
- JAK1 [cytosol]: level 1 if S_14 = 1; otherwise 0
   inputs: IFNgR [cytosol] (activates)
   IFNgR activates JAK1.
- Gzmb [cytosol]: level 1 if S_50 = 1; otherwise 0
   inputs: EOMES [cytosol] (activates)
   EOMES activates Gzmb.
- RORgt [cytosol]: level 1 if S_59 = 1 and S_12 = 1 or S_77 = 1 and not (S_13 = 1) and not (S_7 = 1) and not (S_68 = 1); otherwise 0
   inputs: GATA3 [cytosol] (activates), RORgt [cytosol] (activates), Foxp3 [cytosol] (activates), SMAD2 [cytosol] (activates), STAT3 [cytosol] (activates), Tbet [cytosol] (activates)
   RORgt activates RORgt, unless Foxp3, GATA3 and Tbet are active. SMAD2 and STAT3 activate RORgt.
- STAT4 [cytosol]: level 1 if S_37 = 1 and not (S_13 = 1); otherwise 0
   inputs: GATA3 [cytosol] (activates), IL12R [cytosol] (activates)
   IL12R activates STAT4, unless GATA3 is active.
- IL6 [cytosol]: level 1 if S_77 = 1; otherwise 0
   inputs: RORgt [cytosol] (activates)
   RORgt activates IL6.
- CD19 [cytosol]: level 1 if S_58 = 1; otherwise 0
   inputs: Pax5 [cytosol] (activates)
   Pax5 activates CD19.
- XBP1 [cytosol]: level 1 if S_47 = 1; otherwise 0
   inputs: Blimp1 [cytosol] (activates)
   Blimp1 activates XBP1.